VTC2 (SGD:S000001890)
Organism: Saccharomyces cerevisiae S288C
Type: Gene Ontology causal activity model

Annotated activities:
- VTC2 has calmodulin binding [direct assay: PMID 17079729]
- VTC2 acts in vacuole fusion, non-autophagic [mutant phenotype: PMID 11823419]
- VTC2 acts in microautophagy [direct assay: PMID 17079729]
- VTC2 acts in vacuolar transport [mutant phenotype: PMID 17079729]
- VTC2 acts in intracellular protein localization [mutant phenotype: PMID 10480897]
- VTC2 acts in polyphosphate metabolic process [mutant phenotype: PMID 11102525]
Other statements:
- VTC2 (located in endoplasmic reticulum) [direct assay: PMID 17079729]
- VTC2 (located in fungal-type vacuole membrane) [direct assay: PMID 11823419]
- VTC2 (part of vacuolar transporter chaperone complex) [physical interaction: PMID 11823419]